propane degradation I

Organisms with evidence: Mycolicibacterium goodii, Gordonia sp. TY-5, Mycolicibacterium smegmatis MC2 155
Source: MetaCyc
The source copy stores no step order; order and directions below are inferred from shared metabolites.

Identifier: PWY-7774
Pathway class: Propane Degradation
Expected taxonomic range: Bacteria

Reaction steps:
1. propane + oxygen + NADH + H+ => propan-2-ol + NAD+ + H2O (EC 1.14.13.227; RXN-17568)
   enzyme: propane 2-monooxygenase [Mycolicibacterium goodii], encoded by mimD (E9RFT2) + mimB (E9RFT0) + mimA (E9RFS9) + mimC (E9RFT1)
   enzyme: propane 2-monooxygenase [Gordonia sp. TY-5], encoded by prmC (Q768T3) + prmA (Q768T5) + prmB (Q768T4) + prmD (Q768T2)
2. propan-2-ol + NAD+ <=> acetone + NADH + H+ (EC 1.1.1.M22; RXN-17571)
   enzyme: isopropanol dehydrogenase [Gordonia sp. TY-5], encoded by adh3 (Q768S6), adh1 (Q768S9), adh2 (Q768S7); cofactors: Zn2+
   enzyme: propan-2-ol dehydrogenase [Mycobacterium smegmatis], encoded by adh1 (A0QTV3)
3. acetone + oxygen + NADPH + H+ => methyl acetate + NADP+ + H2O (EC 1.14.13.226; RXN-17567)
   enzyme: acetone monooxygenase [Gordonia sp. TY-5], encoded by acmA (A1IHE6); cofactors: FAD
4. methyl acetate + H2O => acetate + methanol + H+ (EC 3.1.1.114; RXN-17572)
   enzyme: methyl acetate hydrolase [Gordonia sp. TY-5], encoded by acmB (A1IHE7)

Genes (13): mimD, mimB, mimA, mimC, prmC, prmA, prmB, prmD, adh3, adh1, adh2, acmA, acmB
